MNXR144152: 4,4-dimethyl-14alpha-formyl-5alpha-cholesta-8-en-3beta-ol deformylase

Reaction: formate (MNXM39) + an oxidized flavin (MNXM729100) + 4,4-dimethyl-8,14-cholestadien-3beta-ol (MNXM731211) + H2O (WATER) = a reduced flavin (MNXM728238) + O2 (MNXM735438) + 32-oxo-24,25-dihydrolanosterol (MNXM739722)
Not balanced or not checked.

The same reaction in each source database:
- MetaCyc RXN66-13 (4,4-dimethyl-14alpha-formyl-5alpha-cholesta-8-en-3beta-ol deformylase): 4,4-dimethyl-14alpha-formyl-5alpha-cholesta-8-en-3beta-ol + dioxygen + a reduced [NADPH-hemoprotein reductase] => 4,4-dimethyl-5-alpha-cholesta-8,14-dien-3-beta-ol + formate + H2O + an oxidized [NADPH-hemoprotein reductase] + H+
